momilactone A biosynthesis (MetaCyc pathway; reactions matched in BKMS-react)

1. 9beta-Pimara-7,15-dien-19-oate <=> 3beta-Hydroxy-9beta-pimara-7,15-diene-19,6beta-olide
   enzyme: no enzyme assigned
   note: enzyme not yet characterized   unclear reaction; natural substrates
   ids: KEGG R09118; MetaCyc RXN-15399
2. (-)-9beta-pimara-7,15-diene + dioxygen + reduced [NADPH-hemoprotein reductase] = (-)-9beta-pimara-7,15-dien-19-ol + oxidized [NADPH-hemoprotein reductase] + H2O
   enzyme: no enzyme assigned
   note: natural substrates, generic, protein
   ids: MetaCyc RXN-12880
3. (-)-9beta-pimara-7,15-diene + reduced [NADPH-hemoprotein reductase] + dioxygen = 6beta-hydroxy-syn-pimaradiene + oxidized [NADPH-hemoprotein reductase] + H2O
   enzyme:  (EC 1.14.14)
   note: natural substrates, generic, protein
   ids: MetaCyc RXN-15452
4. (-)-9beta-pimara-7,15-dien-19-ol + dioxygen + reduced [NADPH-hemoprotein reductase] = (-)-9beta-pimara-7,15-dien-19-al + oxidized [NADPH-hemoprotein reductase] + H2O
   enzyme: no enzyme assigned
   note: natural substrates, generic, protein
   ids: MetaCyc RXN-12881
5. (-)-9beta-pimara-7,15-dien-19-al + dioxygen + reduced [NADPH-hemoprotein reductase] = (-)-9beta-pimara-7,15-dien-19-oate + oxidized [NADPH-hemoprotein reductase] + H2O + H+
   enzyme: no enzyme assigned
   note: natural substrates, generic, protein
   ids: MetaCyc RXN-12882
6. 3beta-hydroxy-9beta-pimara-7,15-diene-19,6beta-olide + NADP+ = momilactone A + NADPH + H+
   enzyme: momilactone-A synthase (EC 1.1.1.295)
   note: NAD+ (more effective, see R08916); natural substrates
   ids: KEGG R08917; MetaCyc RXN-9290; BRENDA BR48879
7. 3beta-hydroxy-9beta-pimara-7,15-diene-19,6beta-olide + NAD+ = momilactone A + NADH + H+
   enzyme: momilactone-A synthase (EC 1.1.1.295)
   note: NADP+ (less effective, see R08917); natural substrates
   ids: KEGG R08916; MetaCyc RXN-9290_WOP; BRENDA BR48879_WOP
8. 6beta-hydroxy-syn-pimaradiene = 3beta-hydroxy-9beta-pimara-7,15-diene-19,6beta-olide
   enzyme: no enzyme assigned
   note: natural substrates
   ids: MetaCyc RXN-15453
Gene names in square brackets are Swiss-Prot proteins with that EC number.